Causal activity model. Organism: Mus musculus.

1. activity of Mir1954 [direct assay: PMID 31640463]
   part of: heart development [PMID 31640463]
2. activity of Mir1954 [direct assay: PMID 31640463]
   part of: regulation of blood pressure [PMID 31640463]
3. activity of Mir1954 [direct assay: PMID 31640463]
   part of: gene expression [PMID 31640463]

Gene products: Mir1954

Model: PMID:31640463 mouse